Protein: H2-Eb1 (histocompatibility 2, class II antigen E beta)
Species: Mus musculus
Database: PhosphoSitePlus regulatory sites
Protein type: Membrane protein, integral
UniProt: P18468

Modified sites with a known effect (1):
- K225 ubiquitylation: QSTSAQNkMLSGVGG | function: receptor recycling, inhibited; protein degradation | process: endocytosis, altered | PMID 16785530; 17255932
